alpha-D-Gal-(1->6)-alpha-D-Gal-(1->4)-alpha-D-GalNAc-(1->3)-alpha-D-GalNAc-diphospho-ditrans,octacis-undecaprenol (cpd46129) in ModelSEED biochemistry

formula C83H136N2O27P2, charge -2, mass 1655.932; SMILES CC(=O)N[C@H]1[C@@H](O[C@H]2[C@@H](O)[C@@H](CO)O[C@H](OP(=O)([O-])OP(=O)([O-])OC/C=C(/C)CC/C=C(/C)CC/C=C(/C)CC/C=C(/C)CC/C=C(/C)CC/C=C(/C)CC/C=C(/C)CC/C=C(/C)CC/C=C(\C)CC/C=C(\C)CCC=C(C)C)[C@@H]2NC(C)=O)O[C@H](CO)[C@H](O[C@H]2O[C@H](CO[C@H]3O[C@H](CO)[C@H](O)[C@H](O)[C@H]3O)[C@H](O)[C@H](O)[C@H]2O)[C@@H]1O; InChIKey ISPYSPUGQHDMHM-VGOZURAYSA-L

Synonyms: alpha-D-galactopyranosyl-(1->6)-alpha-D-galactopyranosyl-(1->4)-N-acetyl-alpha-D-galactosaminyl-(1->3)-N-acetyl-alpha-D-galactosaminyl-diphospho-ditrans,octacis-undecaprenol

MetaCyc CPD-23939

Formed in:
- UDP-D-galactopyranose + alpha-D-Gal-(1->4)-alpha-D-GalNAc-(1->3)-alpha-D-GalNAc-diphospho-ditrans,octacis-undecaprenol <=> UDP + H+ + alpha-D-Gal-(1->6)-alpha-D-Gal-(1->4)-alpha-D-GalNAc-(1->3)-alpha-D-GalNAc-diphospho-ditrans,octacis-undecaprenol (rxn58944)
Consumed in:
- UDP-glucose + alpha-D-Gal-(1->6)-alpha-D-Gal-(1->4)-alpha-D-GalNAc-(1->3)-alpha-D-GalNAc-diphospho-ditrans,octacis-undecaprenol <=> UDP + H+ + alpha-D-Gal-(1->6)-alpha-D-Gal-(1->4)-[beta-D-Glc-(1->3)]-alpha-D-GalNAc-(1->3)-alpha-D-GalNAc-diphospho-ditrans,octacis-undecaprenol (rxn59912)